geraniol biosynthesis (cytosol)

Organisms with evidence: Rosa hybrid cultivar, Escherichia coli str. K-12 substr. MG1655
Source: MetaCyc
The source copy stores no step order; order and directions below are inferred from shared metabolites.

Reactions in order:
1. geranyl diphosphate + H2O => geranyl monophosphate + phosphate + H+ (EC 3.6.1.68; RXN-17104)
   enzyme: geranyl diphosphate phosphohydrolase [Rosa hybrid cultivar], encoded by NUDX1 (M4I1C6); located in cytosol
   enzyme: geranyl diphosphate phosphatase [Escherichia coli], encoded by nudI (b2251); located in cytosol
2. geranyl monophosphate + H2O => geraniol + phosphate (EC 3.1.3.-; RXN-17102)
   no enzyme is linked to this step in the database

Genes (2): NUDX1, nudI

Identifier: PWY-8176
Pathway class: Aroma Compound Biosynthesis; Monoterpenoid Biosynthesis
Expected taxonomic range: Viridiplantae
